Pathway: 7-cyano-7-deazaguanine biosynthesis
Organism: Salmonella newport (strain SL254)

Class: Purine metabolism

Member: 7-cyano-7-deazaguanine synthase, gene queC (SNSL254_A0504), UniProt B4SWU8, EC 6.3.4.20
  7-carboxy-7-carbaguanine + NH4(+) + 2 ATP => 7-cyano-7-carbaguanine + 2 AMP + 2 diphosphate + 2 H(+) [RHEA:27982]
  7-carboxy-7-carbaguanine + ATP + H(+) => 7-carboxyadenylyl-7-carbaguanine + diphosphate [RHEA:85175]
  7-carboxyadenylyl-7-carbaguanine + NH4(+) => 7-amido-7-carbaguanine + AMP + 2 H(+) [RHEA:85179]
  7-amido-7-carbaguanine + ATP => 7-iminomethyladenylyl-7-carbaguanine + diphosphate [RHEA:85183]
  7-iminomethyladenylyl-7-carbaguanine => 7-cyano-7-carbaguanine + AMP + H(+) [RHEA:85187]
  Cofactors: Zn(2+)
  Function: Catalyzes the ATP-dependent conversion of 7-carboxy-7-deazaguanine (CDG) to 7-cyano-7-deazaguanine (preQ(0)).
  Evidence for the pathway: by sequence model
